Ganglioside GT3(d18:0)

SwissLipids class SLM:000758618.
Synonyms: N-acetyl-alpha-neuraminosyl-(2->8)-N-acetyl-alpha-neuraminosyl-(2->8)-N-acetyl-alpha-neuraminosyl-(2->3)-beta-D-galactosyl-(1->4)-beta-D-glucosyl-(1<->1')-ceramide(d18:0)(3-)
Parent class: Ganglioside GT3
Formula: C64H106N4O37R
SMILES: O([C@@H]1[C@H]([C@H](O[C@@H]2[C@H](O[C@@H](OC[C@@H]([C@@H](CCCCCCCCCCCCCCC)O)NC(=O)*)[C@@H]([C@H]2O)O)CO)O[C@@H]([C@@H]1O)CO)O)[C@]3(O[C@]([C@@H]([C@H](C3)O)NC(C)=O)([C@@H]([C@H](O[C@]4(O[C@]([C@@H]([C@H](C4)O)NC(C)=O)([C@@H]([C@@H](CO)O[C@]5(O[C@]([C@@H]([C@H](C5)O)NC(C)=O)([C@@H]([C@@H](CO)O)O)[H])C(=O)[O-])O)[H])C(=O)[O-])CO)O)[H])C([O-])=O
ChEBI: CHEBI:141754
Lipid structures in the class: 85